Zdhhc13, zinc finger, DHHC-type containing 13 (Rattus norvegicus)
============================================================

Lipid-related gene in the LIPID MAPS Proteome Database (LMP013521). Gene ID 365252. UniProt Q2TGJ6.

Alternate names: palmitoyltransferase ZDHHC13; probable palmitoyltransferase ZDHHC13; zinc finger, DHHC domain containing 13;
Map Location: 1q22
EC Number: 2.3.1.225
Catalytic Activity: Palmitoyl-CoA + [protein]-L-cysteine = [protein]-S-palmitoyl-L-cysteine + CoA
Similarity: Belongs to the DHHC palmitoyltransferase family
Similarity: Contains 1 DHHC-type zinc finger
Similarity: Contains 6 ANK repeats
Similarity: Contains DHHC-type zinc finger
GO function: protein-cysteine S-palmitoyltransferase activity (IEA); zinc ion binding (IEA)
GO component: integral component of membrane (IEA)
Domains: Ankyrin repeat; Ankyrin repeat-containing domain; Zinc finger, DHHC-type, palmitoyltransferase